CRTISO, carotenoid isomerase (Arabidopsis thaliana)
===================================================

Lipid-related gene in the LIPID MAPS Proteome Database (LMP011069). Gene ID 837193. UniProt Q9M9Y8.

Synonyms: CAROTENOID AND CHLOROPLAST REGULATION 2; carotenoid isomerase; CAROTENOID ISOMERASE; CCR2; CRTISO; F4H5.10; F4H5_10
Alternate names: carotenoid isomerase
EC Number: 5.2.1.13
Summary: Encodes carotenoid isomerase. Catalyzes the isomerization of poly-cis-carotenoids to all-trans-carotenoids. Together with PDS and ZDS, CRTiso is required to complete the synthesis of lycopene from phytoene.
Catalytic Activity: 7,9,7',9'-tetra-cis-lycopene = all-trans- lycopene. {ECO:0000269 PubMed:11884677}.
Cofactor: Name=NAD(+); Xref=ChEBI:CHEBI:57540; Evidence={ECO:0000250}; Name=NADP(+); Xref=ChEBI:CHEBI:58349; Evidence={ECO:0000250}; Name=FAD; Xref=ChEBI:CHEBI:57692; Evidence={ECO:0000250};
Function: Carotene cis-trans-isomerase that converts 7,9,9'-tri- cis-neurosporene to 9'-cis-neurosporene and 7,9,9',7'-tetra-cis- lycopene (also known as prolycopene) into all-trans-lycopene. Isomerization requires redox-active components, suggesting that isomerization is achieved by a reversible redox reaction acting at specific double bonds. Isomerizes adjacent cis-double bonds at C7 and C9 pairwise into the trans-configuration, but is incapable of isomerizing single cis-double bonds at C9 and C9'. Carotenoid biosynthesis is partly required to form the prolamellar bodies of etioplasts. {ECO:0000269 PubMed:11884677}.
Pathway: Carotenoid biosynthesis; lycopene biosynthesis. {ECO:0000269 PubMed:11884677}.
Similarity: Belongs to the carotenoid/retinoid oxidoreductase family. CrtISO subfamily. {ECO:0000305}.
Subcellular Location: Plastid, chloroplast membrane {ECO:0000250}; Peripheral membrane protein {ECO:0000250}.
KEGG pathways: Biosynthesis of secondary metabolites; Carotenoid biosynthesis; Metabolic pathways
GO function: carotenoid isomerase activity (IMP)
GO process: carotenoid biosynthetic process (IGI); etioplast organization (IMP)
GO component: chloroplast (IBA); membrane (IEA)
Domains: Carotene isomerase